MNXR204451: reaction in the MetaNetX namespace

Reaction: hydrogenobyrinate a,c-diamide + 2 H(+) + ATP + Co(2+) + H2O = Cob(II)yrinate a,c diamide + ADP + phosphate
Mass and charge balanced.
Compounds:
- hydrogenobyrinate a,c-diamide (MNXM1370920; metacycM:CPD-688), C45H58N6O12, charge -4, SMILES C/C1=C2/[NH2+][C@H]([C@H](CC(=O)[O-])[C@@]2(C)CCC(=O)[O-])[C@]2(C)N=C(/C(C)=C3\N=C(/C=C4\N=C1[C@@H](CCC(=O)[O-])C4(C)C)[C@@H](CCC(=O)[O-])[C@]3(C)CC(N)=O)[C@@H](CCC(=O)[O-])[C@]2(C)CC(N)=O
- H(+) (MNXM1; mnx:PROTON), H, charge 1, SMILES [H+]
- ATP (MNXM3; chebi:30616), C10H12N5O13P3, charge -4, SMILES NC1=NC=NC2=C1N=CN2[C@@H]1O[C@H](COP(=O)([O-])OP(=O)([O-])OP(=O)([O-])[O-])[C@@H](O)[C@H]1O
- Co(2+) (MNXM90960; chebi:48828), Co, charge 2, SMILES [Co+2]
- H2O (WATER; mnx:WATER), H2O, charge 0, SMILES [H]O[H]
- Cob(II)yrinate a,c diamide (MNXM1582158; vmhM:co2dam), C45H61CoN6O12, charge 1, SMILES [Co+2].[H]/N=C(/O)C[C@@]1(C)[C@H](CCC(=O)O)C2=C(C)C3=NC(=CC4=NC(=C(C)C5=N[C@H]([C@H](CC(=O)O)[C@@]5(C)CCC(=O)O)[C@]1(C)N2)[C@@H](CCC(=O)O)C4(C)C)[C@@H](CCC(=O)O)[C@]3(C)CC([NH-])=O
- ADP (MNXM40333; chebi:456216), C10H12N5O10P2, charge -3, SMILES NC1=NC=NC2=C1N=CN2[C@@H]1O[C@H](COP(=O)([O-])OP(=O)([O-])[O-])[C@@H](O)[C@H]1O
- phosphate (MNXM9; chebi:43474), HO4P, charge -2, SMILES [H]OP(=O)([O-])[O-]

The same reaction in each source database:
- VMH COCHL: Water + ATP + Co2+ + Hydrogenobyrinate a,c diamide => 3 h + ADP + hydrogenphosphate + Cob(II)yrinate a,c diamide
